EC 2.4.1.16: chitin synthase (BRENDA) (part 6 of 9)

Function (continued):
- physiological function (the enzyme is involved in mycelial growth, sporangial production, zoospore release and pathogenesis of Phytophthora sojae); Phytophthora sojae [Cheng 2019]
- physiological function (the enzyme plays essential role an in cytokinesis); Kluyveromyces lactis [Rippert 2016]
- physiological function (the enzyme regulates mycelial growth and co-regulates conidiation. The enzyme also plays an important role in the response to cell wall stress); Fusarium graminearum [Liu 2016]
- physiological function (the extracellular domain ArCS1_E22 is involved in regulating the multiple enzyme activities of Ar-CS1 such as chitin synthesis and myosin movements by interaction with mineral surfaces and eventually by protein assembly. The protein complexes can locally probe the status of mineralization according to pH unless ions and pCO2 are balanced with suitable buffer substances. The intact enzyme can act as a force sensor. The shell formation is coordinated physiologically with precise adjustment of cellular activities to the structure, topography and stiffness at the mineralizing interface); Atrina rigida [Weiss 2013]
- physiological function (treatment of Candida albicans with low levels of echinocandins such as caspofungin, echinocandin B, cilofungin and anidulafungin stimulates chitin synthase gene expression, increases Chs activity, elevates chitin content and reduced efficacy of these drugs. Elevation of chitin synthesis is mediated via the PKC, HOG, and Ca2+-calcineurin signalling pathways. Stimulation of isoforms Chs2p and Chs8p by activators of these pathways enables cells to survive otherwise lethal concentrations of echinocandins, even in the absence of Chs3p and the normally essential Chs1p, which synthesize the chitinous septal ring and primary septum of the fungus. Under such conditions, a novel proximally offset septum is synthesized that restores the capacity for cell division, sustaines the viability of the cell, and abrogates morphological and growth defects associated with echinocandin treatment and the chs mutations); Candida albicans [Walker 2008]

Expression:
- presence of alternative exons CHSA-2a and CHSA-2b. Transcripts of both exons are preferentially expressed in epidermis. During growth and development of Ostrinia furnacalis, CHSA-2a is mainly expressed during larval-larval molting and larval-pupal transformation, as well as in newly-laid eggs, while CHSA-2b is expressed only during the larval-larval molting; Ostrinia furnacalis [Qu 2011]
- the transcription level is relatively constant at the 4th instar stage but decreases between the 4th and the 5th instar molting time, with gradually increase throughout the 5th instar. Transcription level drops dramatically when the feeding ceases at the 6th day of the 5th instar. At the larval-pupal molting time, only minor amounts of transcripts can be detected. During the pupal stages, the transcription level increases at the 3rd day and then drops at the 4th day, suggesting that the enzyme might be involved in tissue reconstruction during the pupa-adult metamorphosis; Ostrinia furnacalis [Qu 2012]
- down-regulated (nikkomycin Z, a chitin synthase inhibitor, downregulates the expression of BmChsA and decreases the amount of epidermis chitin during the molting process); Bombyx mori [Zhuo 2014b]
- up-regulated (CHS7 transcription is strongly induced on germination of spores, and a tagged Chs7 protein is produced abundantly during infection-related morphogenesis); Pyricularia grisea [Odenbach 2009]
- up-regulated (decrease in transcription under higher osmotic conditions, e.g., in the presence of 0.3 M KCl); Paracoccidioides brasiliensis [Nino-Vega 2009]
- up-regulated (exogenous 20-hydroxyecdysone and methoprene, a juvenile hormone analogue, significantly upregulate the expression of BmChsB when the levels of endogenous molting hormone are low and the levels of endogenous juvenile hormone are high immediately after molting. When levels of endogenous molting hormone are high and those of endogenous juvenile hormone are low during the molting stage, exogenous 20-hydroxyecdyson does not upregulate BmChsB expression and exogenous methoprene upregulates it negligibly. When the endogenous hormone levels are low during the mulberry-leaf intake process, BmChsB expression is upregulated by exogenous methoprene); Bombyx mori [Zhuo 2014a]
- up-regulated (exogenous hormones, 20-hydroxyecdysone and methoprene, significantly upregulate the expression of gene BmChsA at low levels of endogenous molting hormone and high levels of endogenous juvenile hormone immediately after molting. With low levels of endogenous hormones during the mulberry intake process, BmChsA is rarely upregulated by exogenous hormones. With high levels of endogenous molting hormone and low levels of endogenous juvenile hormone during the molting stage, upregulation of gene BmChsA by exogenous hormones is not detected); Bombyx mori [Zhuo 2014b]
- up-regulated (isoform CHS1b reaches its highest expression level 2 days after molting); Sogatella furcifera [Wang 2019]
- up-regulated (low glucose concentrations of 0.05% instead of 3% provoke a derepression of transcription. Oxidative stress due to mycelial growth in presence of 5 mM H2O2, induces higher transcription levels); Paracoccidioides brasiliensis [Nino-Vega 2009]
- up-regulated (low glucose concentrations of 0.05% instead of3% provoke a derepression of transcription. Oxidative stress due to mycelial growth in presence of 5 mM H2O2, induces higher transcription levels); Paracoccidioides brasiliensis [Nino-Vega 2009]
- up-regulated (mRNA expression level is near the very height of expression at the fifth to sixth instars and pupal period); Mythimna separata [Zhai 2017]
- up-regulated (the expression of isoform CHS1a is highest just after molting); Sogatella furcifera [Wang 2019]
- up-regulated (the expression of isoforms CHS1 is highest just after molting); Sogatella furcifera [Wang 2019]
- up-regulated (treatment of Candida albicans with low levels of echinocandins such as caspofungin, echinocandin B, cilofungin and anidulafungin stimulates chitin synthase gene expression, increases Chs activity, elevates chitin content and reduced efficacy of these drugs); Candida albicans [Walker 2008]
- up-regulated (up-regulation of the expression of enzyme gene CHSA corresponds with the pupal wing enlargement); Bombyx mori [Xu 2017]

Localisation:
- Chs4p is transported in vesicles in a polarized fashion independently of the other Chs proteins. Its association with membranes depends not only on prenylation, but also on its interaction with other proteins, mainly Chs3p, which is the catalytic subunit of CSIII and is able to properly direct Chs4p to the bud neck in the absence of prenylation; Saccharomyces cerevisiae [Reyes 2007]
- ChsA is localized in growing tips of multiple cell types; Colletotrichum graminicola [Amnuaykanjanasin 2006]
- cellular distribution, analysis using fluorescent-labeled enzyme; Neurospora crassa [Fajardo-Somera 2015]
- enzyme is localized in the mixed membrane fraction; Apodachlya sp. [Huizar 1985]
- in transgenic Phaeodactylum tricornutum, CHS1 eGFP localizes to the Golgi apparatus and plasma membrane and predominantly accumulates in the cleavage furrow during cell division; Thalassiosira pseudonana [Shao 2023]
- isozyme CHS-1 partially colocalizes with isozymes CHS-2 and CHS-5 at the spitzenkoerper and cell septa, cellular distribution, analysis using fluorescent-labeled enzyme; Neurospora crassa [Fajardo-Somera 2015]
- isozymes CHS-5 and CHS-2 show a different pattern of localization than the other CHSs, cellular distribution, analysis using fluorescent-labeled enzyme; Neurospora crassa [Fajardo-Somera 2015]
- isozymes CHS-5 and CHS-2 show a different pattern of localization than the other CHSs. Isozyme CHS-1 partially colocalizes with isozymes CHS-2 and CHS-5 at the spitzenkoerper and septa, cellular distribution, analysis using fluorescent-labeled enzyme; Neurospora crassa [Fajardo-Somera 2015]
- the culture medium affects the relative abundance of chitin synthase 1 in chitosomes and plasma membrane populations; Saccharomyces cerevisiae [Leal-Morales 1994b]
- the enzyme is mainly associated with the mixed membrane fraction; Choanephora cucurbitarum, Phascolomyces articulosus [Manocha 1985]
- the enzyme sediments with membranous components of high specific gravity; Saprolegnia monoica [Leal-Morales 1997]
- actin cytoskeleton (CsmA tagged with 9*HA epitopes is localized near actin structures at the hyphal tips and septation sites. Its myosin motor-like domain is able to bind to actin. Interaction between the myosin motor-like domain and actin is not only necessary for the proper localization of CsmA, but also for CsmA function); Aspergillus nidulans [Takeshita 2005]
- cell septum; Neurospora crassa [Fajardo-Somera 2015]
- cell septum (CHS2 is localized at the septum of yeast-like cells and hyphae); Ustilago maydis [Weber 2006]
- cell septum (CHS3 is localized at the septum of yeast-like cells and hyphae); Ustilago maydis [Weber 2006]
- cell septum (CHS4 is localized at the septum of yeast-like cells and hyphae); Ustilago maydis [Weber 2006]
- cell septum (CHS5 is localized at the septum of yeast-like cells and hyphae); Ustilago maydis [Weber 2006]
- cell septum (CHS6 is localized at the septum of yeast-like cells and hyphae); Ustilago maydis [Weber 2006]
- cell septum (CHS7 is localized at the septum of yeast-like cells and hyphae); Ustilago maydis [Weber 2006]
- cell septum (ChsA is localized in nascent septa, and during septum conversion to an end wall after hyphal breakage); Colletotrichum graminicola [Amnuaykanjanasin 2006]
- cell septum (developing septa); Neurospora crassa [Fajardo-Somera 2015]
- cell surface; Ustilago maydis, Neurospora crassa [Ruiz-Herrera 2006, Riquelme 2007]
- cell wall; Candida albicans [Lenardon 2007]
- cell wall (ChsA and ChsC transiently exist at the septation sites during and shortly after septum formation. Their localizations are not identical but partly overlapp at the septation sites); Aspergillus nidulans [Ichinomiya 2005]
- cell wall (ChsA is localized in nascent septa, and during septum conversion to an end wall after hyphal breakage); Colletotrichum graminicola [Amnuaykanjanasin 2006]
- cell wall (localizes in regions of cell wall growth in an actin dependent fashion. In unbudded, stationary-phase cells incubated at 37°C Chs5 is found in a punctuate fashion just under the cell wall surface. In contrast in yeast cells with smaller buds, Chs5 is mostly localized at the bud apex, whereas in cells with larger buds Chs5 is spread more widely toward the mother cell and less infrequently localized to a septal region in the mother-bud neck when both are approximately equal size, presumably just before or concomitantly with cytokinesis); Exophiala dermatitidis [Abramczyk 2009a]
- chitosome; Amylomyces rouxii, Saccharomyces cerevisiae [Ruiz-Herrera 1977, Valdivieso 1999, Lucero 2002]
- chitosome (chitin synthase 1 and 2); Saccharomyces cerevisiae [Leal-Morales 1994b]
- chitosome (the culture medium affects the relative abundance of chitin synthase 1 in chitosomes and plasma membrane populations); Saccharomyces cerevisiae [Leal-Morales 1994b]
- cytoplasm; Ustilago maydis [Ruiz-Herrera 2006]
- Golgi apparatus; Thalassiosira pseudonana [Shao 2023]
- Golgi apparatus (Chs3p is present in an inactive form); Saccharomyces cerevisiae [Bulik 2003]
- Golgi apparatus (expression of recombinant protein leads to puncta structures co-localized with the Golgi marker); Ostrinia furnacalis [Qu 2012]
- intracellular; Anopheles gambiae [Zhang 2013]
- intracellular (membrane-bound vesicle, Chs3p is present in an active form); Saccharomyces cerevisiae [Bulik 2003]
- membrane; Aspergillus nidulans, Saccharomyces cerevisiae, Spodoptera exigua, Neurospora crassa, Tribolium castaneum, Exophiala dermatitidis [Ryder 1977, Martinez-Rucobo 2009, Chen 2008, Riquelme 2007, Schmidt 2008, Arakane 2008, Abramczyk 2009b, Gyore 2014]
- membrane (CHSB contains 5 transmembrane regions); Spodoptera exigua [Kumar 2008]
- membrane (assembly mechanism of the chitin synthase Ar-CS1 via its extracellular domain ArCS1_E22); Atrina rigida [Weiss 2013]
- membrane (integral membrane protein); Lucilia sp. [Rosa 2000]
- membrane (integral, analysis of the transmembrane helices of CHSA); Spodoptera exigua [Chen 2007]
- membrane (predicted to be a transmembrane protein); Ostrinia furnacalis [Qu 2012]
- membrane (transmembrane CHS2 with an extracellular C-terminal domain); Manduca sexta [Broehan 2007]
- membrane (transmembrane protein); Aspergillus nidulans, Neurospora crassa, Yarrowia lipolytica, Aspergillus oryzae, Ustilago maydis, Pyricularia oryzae, Cryptococcus neoformans, Fusarium oxysporum, Fusarium verticillioides, Aspergillus fumigatus, Colletotrichum graminicola, Fusarium graminearum, Botrytis cinerea, Penicillium digitatum [Fernandes 2016]
- membrane (transmembrane protein, the insect chitin synthase contains multiple transmembrane helices reflecting their association with either the plasma membrane or intracellular vesicles such as chitosomes); Anopheles gambiae [Zhang 2013]
- microsome; Tribolium castaneum, Absidia glauca, Umbelopsis vinacea, Coprinopsis cinerea, Artemia salina [Cohen 1980, Machida 1993, Peberdy 1975, Gooday 1975, Horst 1981]
- microvillus (the enzyme is restricted to the apical tips of microvilli from columnar cells); Manduca sexta [Zimoch 2002]
- plasma membrane; Neocallimastix frontalis, Saccharomyces cerevisiae, Phycomyces blakesleeanus, Neurospora crassa, Anopheles gambiae, Thalassiosira pseudonana [Gay 1989, Duran 1978, Nung Jan 1974, Leal-Morales 1994a, Valdivieso 1999, Lucero 2002, Zhang 2013, Shao 2023]
- plasma membrane (Chs3p is present in an active form); Saccharomyces cerevisiae [Bulik 2003]
- plasma membrane (ChsA is localized in the plasma membrane of growing apices of hyphal branches, conidiophores, and falcate and oval conidia); Colletotrichum graminicola [Amnuaykanjanasin 2006]
- plasma membrane (chitin synthase 1 and 2); Saccharomyces cerevisiae [Leal-Morales 1994b]
- plasma membrane (chitin synthase III requires Chs4p-dependent translocation of Chs3p into the plasma membrane, Chs4p thus promotes Chs3p translocation into the plasma membrane in a stable and active form. In the absence of Chs4p, Chs3p is delivered to the plasma membrane but fails to accumulate there because it is rapidly endocytosed and accumulates in intracellular vesicles. The C-terminal region of Chs4p is required for its association with plasma membrane but not for biological function); Saccharomyces cerevisiae [Reyes 2007]
- plasma membrane (integral membrane protein); Saccharomyces cerevisiae [Cabib 1987]
- plasma membrane (most of the enzyme is associated with); Saccharomyces cerevisiae [Sburlati 1986]
- plasma membrane (the culture medium affects the relative abundance of chitin synthase 1 in chitosomes and plasma membrane populations); Saccharomyces cerevisiae [Leal-Morales 1994b]
- plasma membrane (transmembrane protein); Exophiala dermatitidis [Fernandes 2016]
- protoplast; Saccharomyces cerevisiae, Aspergillus flavus [Sburlati 1986, Moore 1976]
- spitzenkorper (core); Neurospora crassa [Fajardo-Somera 2015]
- spitzenkorper (core, isozyme CHS-2-GFP seems to occupy a smaller area at the Spk than the rest of the CHS isozymes); Neurospora crassa [Fajardo-Somera 2015]
- transport vesicle; Saccharomyces cerevisiae [Reyes 2007]
- vesicle; Anopheles gambiae [Zhang 2013]

Source tissue:
- CHS6 is localized at the growing bud and hyphal tips, indicating that they participate in tip growth; Ustilago maydis [Weber 2006]
- CHS7 is localized at the growing bud and hyphal tips, indicating that they participate in tip growth; Ustilago maydis [Weber 2006]
- CHSB is not expressed in the cuticle, fat body, tracheae, and the Malpighian tubules, CHSB tissue distribution and developmental expression, overview; Spodoptera exigua [Kumar 2008]
- GlcNAc acceptors functioning as primers for chain assembly transcripts are detectable in all developmental stages of the fly; Lucilia sp. [Rosa 2000]
- chitin synthase II shows highest specific activities in extracts from logarithmically growing cultures. Chitin synthetase I, whether from growing cultures or stationary phase cultures, is only measurable after trypsin treatment, and levels of zymogen do not change; Saccharomyces cerevisiae [Orlean 1987]
- chitin synthase expression during vegetative and pathogenic growth; Colletotrichum graminicola [Werner 2007]
- chitin synthase isozymes of different classes are all expressed during vegetative and pathogenic growth; Colletotrichum graminicola [Werner 2007]
- chsA is expressed specifically during asexual differentiation; Aspergillus nidulans [Lee 2004]
- developmental expression and tissue distribution of CHSA, CHSA mRNA is highly expressed in the early and late stages of each larval instar, and consistently expressed in high level during the pupal stage, CHS is further localized in the underlying epidermal cells of the integument and tracheal cells, but not in the fat body or Malpighian tubules, overview; Spodoptera exigua [Chen 2007]
- enzyme is transcribed in adult females, independent of their fertilization status, but is also expressed in males and microfilariae; Brugia malayi [Harris 2000]
- enzyme predominantly localizes at polarized growth sites and between vesicles and metulae, between metulae and phialides, and between phalides and conidia in asexual development; Aspergillus nidulans [Fukuda 2009]
- expression, localization and degradation of Chs2 are cell cycle dependent; Saccharomyces cerevisiae [Martinez-Rucobo 2009]
- gene BmChsB expression profiles in the midgut during molting and the mulberry-leaf ingestion processes; Bombyx mori [Zhuo 2014a]
- gene TcCHS-A expression during embryonic and adult development, overview; Tribolium castaneum [Arakane 2008]
- gene TcCHS-B expression during embryonic and adult development, overview; Tribolium castaneum [Arakane 2008]
- genes corresponding to CHS-1 and CHS-2 are not expressed in Entamoeba trophozoites; Entamoeba histolytica, Entamoeba dispar, Entamoeba invadens [Campos-Gongora 2004]
- growth and conidia production of wild-type and disruption mutant strains, and relative expression of chs genes in Penicillium digitatum strain CECT20796 under different growth conditions, overview; Penicillium digitatum [Gandia 2014]
- level of chitin synthase 1 remains constant during vegetative growth in synchronised cells; Saccharomyces cerevisiae [Valdivieso 1999]
- little expression in mature sexual structures; Aspergillus nidulans [Lee 2005]
- semiquantitative RT-PCR expression analysis and expression pattern, overview; Bombyx mori [Zhuo 2014b]
- stage-specific expression of the chitin synthase DmeChSA and DmeChSB genes during the onset of metamorphosis; Drosophila melanogaster [Gagou 2002]
- suncellular localization study of CHS-3, CHS proteins are delivered to the cell surface via an alternative route distinct from the classical ER-Golgi body secretory pathway, overview; Neurospora crassa [Riquelme 2007]
- suncellular localization study of CHS-6, CHS proteins are delivered to the cell surface via an alternative route distinct from the classical ER-Golgi body secretory pathway, overview; Neurospora crassa [Riquelme 2007]
- the architecture of the chitin skeleton of Candida albicans is shaped by the action of more than one chitin synthase at the site of cell wall synthesis; Candida albicans [Lenardon 2007]
- the transcriptional level of Pochs1 is higher in the stage of immature fruit body than in the stages of mycelia and mature fruit body; Pleurotus ostreatus [Nishihara 2007b]
- total specific activity is higher in hyphal form than in yeast form; Candida albicans [Selvaggini 2004]
- adult; Mythimna separata [Zhai 2017]
- apical bud (CHS5 is localized at the growing bud and hyphal tips, indicating that they participate in tip growth); Ustilago maydis [Weber 2006]
- cell culture (Chs3p and Chs4p appear to co-localize at the neck region of the budding yeast); Saccharomyces cerevisiae [Reyes 2007]
- cell culture (growth of wild-type and enzyme mutant cells, overview); Yarrowia lipolytica [Sheng 2013]
- cleistothecium (strong expression); Aspergillus nidulans [Lee 2005]
- columnar cell (MsCHS1); Manduca sexta [Zimoch 2005]
- columnar cell (of midgut. The enzyme is restricted to the apical tips of microvilli); Manduca sexta [Zimoch 2002]
- conidiophore (ChsA is localized in the plasma membrane of growing apices of hyphal branches, conidiophores, and falcate and oval conidia); Colletotrichum graminicola [Amnuaykanjanasin 2006]
- conidiophore (moderate expression); Aspergillus nidulans [Lee 2005]
- conidium; Colletotrichum graminicola, Fusarium graminearum [Werner 2007, Liu 2016]
- conidium (ChsA is localized in the plasma membrane of growing apices of hyphal branches, conidiophores, and falcate and oval conidia); Colletotrichum graminicola [Amnuaykanjanasin 2006]
- conidium (enzyme predominantly localizes at polarized growth sites and between vesicles and metulae, between metulae and phialides, and between phalides and conidia in asexual development); Aspergillus nidulans [Fukuda 2009]
- cuticle (class A CHS); Spodoptera exigua [Chen 2007]
- cyst (germinated cyst); Phytophthora capsici [Cheng 2019]
- cyst (highest expression of isoform CHS1 in germinated cyst); Phytophthora sojae [Cheng 2019]
- cyst (substantial amounts of CHS-1 and CHS-2 RNA are present 4 to 8 hours after induction of cyst formation by glucose deprivation. In contrast to CHS-1 RNA, expression of CHS-2 RNA is more transient and no plateau is observed between 8 and 16 hours of encystation. Both CHS RNAs are no longer detectable after 48 hours when most of the cells are transformed into mature cysts); Entamoeba invadens [Campos-Gongora 2004]

References:
[Sburlati 1986] Sburlati, A.; Cabib, E. Chitin synthetase 2, a presumptive participant in septum formation in Saccharomyces cerevisiae (1986), J. Biol. Chem., 261, 15147-15152.
[Huizar 1985] Huizar, H.E.; Aronson, J.M. Chitin synthase of Apodachlya (1985), Exp. Mycol., 9, 302-309.
[Cohen 1980] Cohen, E.; Casida, J.E. Properties of Tribolium gut chitin synthetase (1980), Pestic. Biochem. Physiol., 13, 121-128.
[Cabib 1987] Cabib, E.; Kang, M.S.; Au-Young, J. Chitin synthase from Saccharomyces cerevisiae (1987), Methods Enzymol., 138, 643-649.
[Gay 1989] Gay, L.; Hebraud, M.; Girard, V.; Fevre, M. Chitin synthase activity from Neocallimastix frontalis, an anaerobic rumen fungus (1989), J. Gen. Microbiol., 135, 279-283.
[Machida 1993] Machida, S.; Saito, M. Purification and characterization of membrane-bound chitin synthase (1993), J. Biol. Chem., 268, 1702-1707.
[Ryder 1977] Ryder, N.S.; Peberdy, J.F. Chitin synthase in Aspergillus nidulans: properties and proteolytic activation (1977), J. Gen. Microbiol., 99, 69-76.
[Peberdy 1975] Peberdy, J.F.; Moore, P.M. Chitin synthase in Mortierella vinacea: properties, cellular location and synthesis in growing cultures (1975), J. Gen. Microbiol., 90, 228-236.
[Gooday 1975] Gooday, G.W.; de Rousset-Hall, A. Properties of chitin synthetase from Coprinus cinereus (1975), J. Gen. Microbiol., 89, 137-145.
[Moore 1976] Moore, P.M.; Peberdy, J.F. A particulate chitin synthase from Aspergillus flavus Link: the properties, location, and levels of activity in mycelium and regenerating protoplast preparations (1976), Can. J. Microbiol., 22, 915-921.
[Duran 1978] Duran, A.; Cabib, E. Solubilization and partial purification of yeast chitin synthetase. Confirmation of the zymogenic nature of the enzyme (1978), J. Biol. Chem., 253, 4419-4425.
[Horst 1981] Horst, M.N. The biosynthesis of crustacean chitin by a microsomal enzyme from larval brine shrimp (1981), J. Biol. Chem., 256, 1412-1419.
[Manocha 1985] Manocha, M.S.; Begum, A. Properties of chitin synthase from mucoraceous hosts of a mycoparasite (1985), Can. J. Microbiol., 31, 6-12.
[Orlean 1987] Orlean, P. Two chitin synthases in Saccharomyces cerevisiae (1987), J. Biol. Chem., 262, 5732-5739.
[Nung Jan 1974] Nung Jan, Y. Properties and cellular localization of chitin synthetase in Phycomyces blakesleeanus (1974), J. Biol. Chem., 249, 1973-1979.
[Ruiz-Herrera 1977] Ruiz-Herrera, J.; Lopez-Romero, E.; Bartnicki-Garcia, S. Properties of chitin synthetase in isolated chitosomes from yeast cells of Mucor rouxii (1977), J. Biol. Chem., 252, 3338-3343.
[Leal-Morales 1994a] Leal-Morales, C.A.; Bracker, C.E.; Bartnicki-Garcia, S. Distribution of chitin synthetase and various membrane marker enzymes in chitosomes and other organelles of the slime mutant of Neurospora crassa (1994), Exp. Mycol., 18, 168-179.
[Valdivieso 1999] Valdivieso, M.H.; Duran, A.; Roncero, C. Chitin synthases in yeast and fungi (1999), EXS, 87, 55-69.
[Lucero 2002] Lucero, H.A.; Kuranda, M.J.; Bulik, D.A. A nonradioactive, high throughput assay for chitin synthase activity (2002), Anal. Biochem., 305, 97-105.
[Leal-Morales 1994b] Leal-Morales, C.A.; Bracker, C.E.; Bartnicki-Garcia, S. Subcellular localization, abundance and stability of chitin synthetases 1 and 2 from Saccharomyces cerevisiae (1994), Microbiology, 140, 2207-2216.
[Harris 2000] Harris, M.T.; Lai, K.; Arnold, K.; Martinez, H.F.; Specht, C.A.; Fuhrman, J.A. Chitin synthase in the filarial parasite, Brugia malayi (2000), Mol. Biochem. Parasitol., 111, 351-362.
[Leal-Morales 1997] Leal-Morales, C.A.; Gay, L.; Fevre, M.; Bartnicki-Garcia, S. The properties and localization of Saprolegnia monoica chitin synthase differ from those of other fungi (1997), Microbiology, 143, 2473-2483.
[Zimoch 2002] Zimoch, L.; Merzendorfer, H. Immunolocalization of chitin synthase in the tobacco hornworm (2002), Cell Tissue Res., 308, 287 -297.
[Bulik 2003] Bulik, D.A.; Olczak, M.; Lucero, H.A.; Osmond, B.C.; Robbins, P.W.; Specht, C.A. Chitin synthesis in Saccharomyces cerevisiae in response to supplementation of growth medium with glucosamine and cell wall stress (2003), Eukaryot. Cell, 2, 886-900.
[Rosa 2000] Rosa, F.; Sargent, T.D.; Rebbert, M.L.; et al. Insect chitin synthase cDNA sequence, gene organization and expression (2000), Eur. J. Biochem., 267, 6025-6043.
[Lee 2005] Lee, J.I.; Yu, Y.M.; Rho, Y.M.; Park, B.C.; Choi, J.H.; Park, H.M.; Maeng, P.J. Differential expression of the chsE gene encoding a chitin synthase of Aspergillus nidulans in response to developmental status and growth conditions (2005), FEMS Microbiol. Lett., 249, 121-129.
[Lee 2004] Lee, J.I.; Lee, M.Y.; Park, B.C.; Choi, J.H.; Park, H.M.; Maeng, P.J. Differential expression of the chitin synthase genes of Aspergillus nidulans, chsA, chsB and chsC, in response to developmental status and environmental factors (2004), Fungal Genet. Biol., 41, 635-646.
[Gagou 2002] Gagou,M.E.;Kapsetaki, M.; Turberg, A.; Kafetzopoulos,D. Stage-specific expression of the chitin synthase DmeChSA and DmeChSB genes during the onset of Drosophila metamorphosis (2002), Insect Biochem. Mol. Biol., 32, 141 -146.
[Zimoch 2005] Zimoch, L.; Hogenkamp, D.G.; Kramer, K.J.; Muthukrishnan, S.; Merzendorfer, H. Regulation of chitin synthesis in the larval midgut of Manduca sexta (2005), Insect Biochem. Mol. Biol., 35, 515-527.
[Selvaggini 2004] Selvaggini, S.; Munro, C.A.; Paschoud, S.; Sanglard, D.; Gow, N.A. Independent regulation of chitin synthase and chitinase activity in Candida albicans and Saccharomyces cerevisiae (2004), Microbiology, 150, 921-928.
[Campos-Gongora 2004] Campos-Gongora, E.; Ebert, F.; Willhoeft, U.; Said-Fernandez, S.; Tannich, E. Characterization of chitin synthases from Entamoeba (2004), Protist, 155, 323-330.
[Ichinomiya 2005] Ichinomiya, M.; Yamada, E.; Yamashita, S.; Ohta, A.; Horiuchi, H. Class I and class II chitin synthases are involved in septum formation in the filamentous fungus Aspergillus nidulans (2005), Eukaryot. Cell, 4, 1125-1136.
[Ruiz-Herrera 2006] Ruiz-Herrera, J.; Xoconostle-Cazares, B.; Reynaga-Pena, C.G.; Leon-Ramirez, C.; Carabez-Trejo, A. Immunolocalization of chitin synthases in the phytopathogenic dimorphic fungus Ustilago maydis (2006), FEMS Yeast Res., 6, 999-1009.
[Takeshita 2005] Takeshita, N.; Ohta, A.; Horiuchi, H. CsmA, a class V chitin synthase with a myosin motor-like domain, is localized through direct interaction with the actin cytoskeleton in Aspergillus nidulans (2005), Mol. Biol. Cell, 16, 1961-1970.
[Weber 2006] Weber, I.; Assmann, D.; Thines, E.; Steinberg, G. Polar localizing class V myosin chitin synthases are essential during early plant infection in the plant pathogenic fungus Ustilago maydis (2006), Plant Cell, 18, 225-242.
[Amnuaykanjanasin 2006] Amnuaykanjanasin, A.; Epstein, L. A class Vb chitin synthase in Colletotrichum graminicola is localized in the growing tips of multiple cell types, in nascent septa, and during septum conversion to an end wall after hyphal breakage (2006), Protoplasma, 227, 155-164.
[Martinez-Rucobo 2009] Martinez-Rucobo, F.W.; Eckhardt-Strelau, L.; Terwisscha van Scheltinga, A.C. Yeast chitin synthase 2 activity is modulated by proteolysis and phosphorylation (2009), Biochem. J., 417, 547-554.
[Chen 2008] Chen, X.; Tian, H.; Zou, L.; Tang, B.; Hu, J.; Zhang, W. Disruption of Spodoptera exigua larval development by silencing chitin synthase gene A with RNA interference (2008), Bull. Entomol. Res., 98, 613-619.
[Kumar 2008] Kumar, N.S.; Tang, B.; Chen, X.; Tian, H.; Zhang, W. Molecular cloning, expression pattern and comparative analysis of chitin synthase gene B in Spodoptera exigua (2008), Comp. Biochem. Physiol. B, 149, 447-453.
[Riquelme 2007] Riquelme, M.; Bartnicki-Garcia, S.; Gonzalez-Prieto, J.M.; Sanchez-Leon, E.; Verdin-Ramos, J.A.; Beltran-Aguilar, A.; Freitag, M. Spitzenkorper localization and intracellular traffic of green fluorescent protein-labeled CHS-3 and CHS-6 chitin synthases in living hyphae of Neurospora crassa (2007), Eukaryot. Cell, 6, 1853-1864.
[Schmidt 2008] Schmidt, M.; Drgon, T.; Bowers, B.; Cabib, E. Hyperpolarized growth of Saccharomyces cerevisiae cak1P212S and cla4 mutants weakens cell walls and renders cells dependent on chitin synthase 3 (2008), FEMS Yeast Res., 8, 362-373.
[Chen 2007] Chen, X.; Yang, X.; Senthil Kumar, N.; Tang, B.; Sun, X.; Qiu, X.; Hu, J.; Zhang, W. The class A chitin synthase gene of Spodoptera exigua: molecular cloning and expression patterns (2007), Insect Biochem. Mol. Biol., 37, 409-417.
[Arakane 2008] Arakane, Y.; Specht, C.A.; Kramer, K.J.; Muthukrishnan, S.; Beeman, R.W. Chitin synthases are required for survival, fecundity and egg hatch in the red flour beetle, Tribolium castaneum (2008), Insect Biochem. Mol. Biol., 38, 959-962.
[Reyes 2007] Reyes, A.; Sanz, M.; Duran, A.; Roncero, C. Chitin synthase III requires Chs4p-dependent translocation of Chs3p into the plasma membrane (2007), J. Cell Sci., 120, 1998-2009.
[Broehan 2007] Broehan, G.; Zimoch, L.; Wessels, A.; Ertas, B.; Merzendorfer, H. A chymotrypsin-like serine protease interacts with the chitin synthase from the midgut of the tobacco hornworm (2007), J. Exp. Biol., 210, 3636-3643.
[Lenardon 2007] Lenardon, M.D.; Whitton, R.K.; Munro, C.A.; Marshall, D.; Gow, N.A. Individual chitin synthase enzymes synthesize microfibrils of differing structure at specific locations in the Candida albicans cell wall (2007), Mol. Microbiol., 66, 1164-1173.
[Werner 2007] Werner, S.; Sugui, J.A.; Steinberg, G.; Deising, H.B. A chitin synthase with a myosin-like motor domain is essential for hyphal growth, appressorium differentiation, and pathogenicity of the maize anthracnose fungus Colletotrichum graminicola (2007), Mol. Plant Microbe Interact., 20, 1555-1567.
[Nishihara 2007b] Nishihara, M.; Watanabe, A.; Asada, Y. Isolation, characterization, and expression analysis of a class IV chitin synthase gene from the edible basidiomycetous mushroom Pleurotus ostreatus (2007), Mycoscience, 48, 176-181.
[Fukuda 2009] Fukuda, K.; Yamada, K.; Deoka, K.; Yamashita, S.; Ohta, A.; Horiuchi, H. Class III chitin synthase ChsB of Aspergillus nidulans localizes at the sites of polarized cell wall synthesis and is required for conidial development (2009), Eukaryot. Cell, 8, 945-956.
[Abramczyk 2009a] Abramczyk, D.; Park, C.; Szaniszlo, P.J. Cytolocalization of the class V chitin synthase in the yeast, hyphal and sclerotic morphotypes of Wangiella (Exophiala) dermatitidis (2009), Fungal Genet. Biol., 46, 28-41.
[Odenbach 2009] Odenbach, D.; Thines, E.; Anke, H.; Foster, A.J. The Magnaporthe grisea class VII chitin synthase is required for normal appressorial development and function (2009), Mol. Plant Pathol., 10, 81-94.
[Nino-Vega 2009] Nino-Vega, G.A.; Sorais, F.; San-Blas, G. Transcription levels of CHS5 and CHS4 genes in Paracoccidioides brasiliensis mycelial phase, respond to alterations in external osmolarity, oxidative stress and glucose concentration (2009), Mycol. Res., 113, 1091-1096.
[Walker 2008] Walker, L.; Munro, C.; De Bruijn, I.; Lenardon, M.; McKinnon, A.; Gow, N. Stimulation of chitin synthesis rescues Candida albicans from echinocandins (2008), PLoS Pathog., 4, e1000040.
[Abramczyk 2009b] Abramczyk, D.; Szaniszlo, P.J. Immunoaffinity purification of the class V chitin synthase of Wangiella (Exophiala) dermatitidis (2009), Prep. Biochem. Biotechnol., 39, 277-288.
[Qu 2011] Qu, M.; Yang, Q. A novel alternative splicing site of class A chitin synthase from the insect Ostrinia furnacalis - gene organization, expression pattern and physiological significance (2011), Insect Biochem. Mol. Biol., 41, 923-931.
[Qu 2012] Qu, M.; Yang, Q. Physiological significance of alternatively spliced exon combinations of the single-copy gene class A chitin synthase in the insect Ostrinia furnacalis (Lepidoptera) (2012), Insect Mol. Biol., 21, 395-404.
[Zhuo 2014a] Zhuo, W.; Chu, F.; Kong, L.; Tao, H.; Sima, Y.; Xu, S. Chitin synthase B: a midgut-specific gene induced by insect hormones and involved in food intake in Bombyx mori larvae (2014), Arch. Insect Biochem. Physiol., 85, 36-47.
[Sheng 2013] Sheng, W.; Yamashita, S.; Ohta, A.; Horiuchi, H. Functional differentiation of chitin synthases in Yarrowia lipolytica (2013), Biosci. Biotechnol. Biochem., 77, 1275-1281.
[Gandia 2014] Gandia, M.; Harries, E.; Marcos, J.F. The myosin motor domain-containing chitin synthase PdChsVII is required for development, cell wall integrity and virulence in the citrus postharvest pathogen Penicillium digitatum (2014), Fungal Genet. Biol., 67, 58-70.
[Fajardo-Somera 2015] Fajardo-Somera, R.A.; Joehnk, B.; Bayram, O.e.; Valerius, O.; Braus, G.H.; Riquelme, M. Dissecting the function of the different chitin synthases in vegetative growth and sexual development in Neurospora crassa (2015), Fungal Genet. Biol., 75, 30-45.
[Zhang 2013] Zhang, X.; Yan Zhu, K. Biochemical characterization of chitin synthase activity and inhibition in the African malaria mosquito, Anopheles gambiae (2013), Insect Sci., 20, 158-166.
[Gyore 2014] Gyore, J.; Parameswar, A.R.; Hebbard, C.F.; Oh, Y.; Bi, E.; Demchenko, A.V.; Price, N.P.; Orlean, P. 2-Acylamido analogues of N-acetylglucosamine prime formation of chitin oligosaccharides by yeast chitin synthase 2 (2014), J. Biol. Chem., 289, 12835-12841.
[Weiss 2013] Weiss, I.M.; Lueke, F.; Eichner, N.; Guth, C.; Clausen-Schaumann, H. On the function of chitin synthase extracellular domains in biomineralization (2013), J. Struct. Biol., 183, 216-225.
[Zhuo 2014b] Zhuo, W.; Fang, Y.; Kong, L.; Li, X.; Sima, Y.; Xu, S. Chitin synthase A: a novel epidermal development regulation gene in the larvae of Bombyx mori (2014), Mol. Biol. Rep., 41, 4177-4186.
[Cheng 2019] Cheng, W.; Lin, M.; Qiu, M.; Kong, L.; Xu, Y.; Li, Y.; Wang, Y.; Ye, W.; Dong, S.; He, S.; Wang, Y. Chitin synthase is involved in vegetative growth, asexual reproduction and pathogenesis of Phytophthora capsici and Phytophthora sojae (2019), Environ. Microbiol., 21, 4537-4547 .
[Fernandes 2016] Fernandes, C.; Gow, N.; Goncalves, T. The importance of subclasses of chitin synthase enzymes with myosin-like domains for the fitness of fungi (2016), Fungal Biol. Rev., 30, 1-14 .
[Rippert 2016] Rippert, D.; Heinisch, J.J. Investigation of the role of four mitotic septins and chitin synthase 2 for cytokinesis in Kluyveromyces lactis (2016), Fungal Genet. Biol., 94, 69-78 .
[Xu 2017] Xu, G.; Zhang, J.; Lyu, H.; Liu, J.; Ding, Y.; Feng, Q.; Song, Q.; Zheng, S. BmCHSA-2b, a Lepidoptera specific alternative splicing variant of epidermal chitin synthase, is required for pupal wing development in Bombyx mori (2017), Insect Biochem. Mol. Biol., 87, 117-126 .
[Zhai 2017] Zhai, Y.; Fan, X.; Yin, Z.; Yue, X.; Men, X.; Zheng, L.; Zhang, W. Identification and functional analysis of chitin synthase A in oriental armyworm, Mythimna separata (2017), Proteomics, 17, 1700165 .
[Liu 2016] Liu, Z.; Zhang, X.; Liu, X.; Fu, C.; Han, X.; Yin, Y.; Ma, Z. The chitin synthase FgChs2 and other FgChss co-regulate vegetative development and virulence in F. graminearum (2016), Sci. Rep., 6, 34975 .
[Wang 2019] Wang, Z.; Yang, H.; Zhou, C.; Yang, W.J.; Jin, D.C.; Long, G.Y. Molecular cloning, expression, and functional analysis of the chitin synthase 1 gene and its two alternative splicing variants in the white-backed planthopper, Sogatella furcifera (Hemiptera Delphacidae) (2019), Sci. Rep., 9, 1087 .
[Shao 2023] Shao, Z.; Ampomah, O.; Vieira, F.R.J.; Dorrell, R.G.; Li, S.; Tirichine, L.; Bulone, V.; Duan, D.; Bowler, C. Characterization of a marine diatom chitin synthase using a combination of meta-omics, genomics, and heterologous expression approaches (2023), mSystems, 8, e0113122.